# Steitzviridae coat protein
KEGG ortholog K27050
